Organism: Shewanella sp. (strain W3-18-1)

Regulator: Arginine repressor, gene argR (Sputw3181_0721), UniProt A1RFX7
  Location: Cytoplasm
  Function: Regulates arginine biosynthesis genes.

Sub-pathway: L-arginine from L-ornithine and carbamoyl phosphate
Step 2 of 3: Argininosuccinate synthase, gene argG (Sputw3181_3857), UniProt A1RPR6, EC 6.3.4.5
  L-citrulline + L-aspartate + ATP = 2-(N(omega)-L-arginino)succinate + AMP + diphosphate + H(+) [RHEA:10932]
  Location: Cytoplasm
  Evidence for the pathway: by sequence model
Step 3 of 3: Argininosuccinate lyase, gene argH (Sputw3181_3856), UniProt A1RPR5, EC 4.3.2.1
  2-(N(omega)-L-arginino)succinate = fumarate + L-arginine [RHEA:24020]
  Location: Cytoplasm
  Evidence for the pathway: by sequence model

Sub-pathway: N(2)-acetyl-L-ornithine from L-glutamate
Step 2 of 4: Acetylglutamate kinase, gene argB (Sputw3181_3859), UniProt A1RPR8, EC 2.7.2.8
  N-acetyl-L-glutamate + ATP = N-acetyl-L-glutamyl 5-phosphate + ADP [RHEA:14629]
  Location: Cytoplasm
  Evidence for the pathway: by sequence model

Pathway: L-arginine biosynthesis (amino-acid biosynthesis) in Shewanella sp. (strain W3-18-1).
